MNXR197650: reaction in the MetaNetX namespace

Reaction: 3,5,7,9,11,13,15,17,19-nonaoxoicosanoate = 3,5-dioxo-6-[4,5,7-trihydroxy-3-(3-oxobutanoyl)naphthalen-2-yl]hexanoate + 2 H2O
Mass and charge balanced.

The same reaction in each source database:
- ModelSEED rxn43833: 3,5,7,9,11,13,15,17,19-nonaoxoicosanoate = 2 H2O + 3,5-dioxo-6-[4,5,7-trihydroxy-3-(3-oxobutanoyl)naphthalen-2-yl]hexanoate
